Reaction: [mycoredoxin]-L-disulfide + an alcohol + H2O = [mycoredoxin]-L-dithiol + a hydroperoxide
Not balanced or not checked.

The same reaction in each source database:
- Rhea: [mycoredoxin]-L-dithiol + a hydroperoxide = [mycoredoxin]-L-disulfide + an alcohol + H2O

Names: mycoredoxin-dependent peroxiredoxin
EC numbers: 1.11.1.29 (mycoredoxin-dependent peroxiredoxin)
Source identifiers: Rhea 62640
MetaNetX MNXR171845
